Reaction: 2-methoxy-6-(all-trans-hexaprenyl)phenol (MNXM1369477) + H(+) (MNXM1) + O2 (MNXM735438) + NADPH (MNXM738702) = 2-methoxy-6-(all-trans-hexaprenyl)benzene-1,4-diol (MNXM5473) + NADP(+) (MNXM5) + H2O (WATER)
Mass and charge balanced.
Compounds:
- 2-methoxy-6-(all-trans-hexaprenyl)phenol (MNXM1369477; chebi:1109), C37H56O2, charge 0, SMILES COC1=CC=CC(C/C=C(\C)CC/C=C(\C)CC/C=C(\C)CC/C=C(\C)CC/C=C(\C)CCC=C(C)C)=C1O
- H(+) (MNXM1; mnx:PROTON), H, charge 1, SMILES [H+]
- O2 (MNXM735438; chebi:15379), O2, charge 0, SMILES O=O
- NADPH (MNXM738702; chebi:57783), C21H26N7O17P3, charge -4, SMILES NC(=O)C1=CN([C@@H]2O[C@H](COP(=O)([O-])OP(=O)([O-])OC[C@H]3O[C@@H](N4C=NC5=C4N=CN=C5N)[C@H](OP(=O)([O-])[O-])[C@@H]3O)[C@@H](O)[C@H]2O)C=CC1
- 2-methoxy-6-(all-trans-hexaprenyl)benzene-1,4-diol (MNXM5473; chebi:61472), C37H56O3, charge 0, SMILES COC1=C(O)C(C/C=C(\C)CC/C=C(\C)CC/C=C(\C)CC/C=C(\C)CC/C=C(\C)CCC=C(C)C)=CC(O)=C1
- NADP(+) (MNXM5; chebi:58349), C21H25N7O17P3, charge -3, SMILES NC(=O)C1=CC=C[N+]([C@@H]2O[C@H](COP(=O)([O-])OP(=O)([O-])OC[C@H]3O[C@@H](N4C=NC5=C4N=CN=C5N)[C@H](OP(=O)([O-])[O-])[C@@H]3O)[C@@H](O)[C@H]2O)=C1
- H2O (WATER; mnx:WATER), H2O, charge 0, SMILES [H]O[H]

The same reaction in each source database:
- MetaCyc: 2-all trans-hexaprenyl-6-methoxyphenol + dioxygen + NADPH + H+ => 2-all trans-hexaprenyl-6-methoxyhydroquinone + H2O + NADP+
- Rhea: 2-methoxy-6-(all-trans-hexaprenyl)phenol + NADPH + O2 + H(+) = 2-methoxy-6-(all-trans-hexaprenyl)benzene-1,4-diol + NADP(+) + H2O
- ModelSEED: NADPH + O2 + H+ + 2-Hexaprenyl-6-methoxyphenol = H2O + NADP + 2-methoxy-6-all trans-hexaprenyl-2-methoxy-1,4-benzoquinol

Names: RXN3O-12.c; RXN3O-12.m
EC numbers: 1.14.13; 1.14.13.-
Source identifiers: MetaCyc RXN3O-12, Rhea 44772, ModelSEED rxn26734, ModelSEED rxn26735
MetaNetX MNXR123635
